Curated chemical-gene interactions, Comparative Toxicogenomics Database
Organism: Bos taurus

The compound results in increased expression of mRNA:
- GAPDH (PMID 9486123)

The compound results in increased expression of protein:
- GAPDH (PMID 9486123)

Interactions in context:
- Nitroprusside inhibits the reaction [the compound results in increased expression of GAPDH mRNA] (PMID 9486123)
- Nitroprusside inhibits the reaction [the compound results in increased expression of GAPDH protein] (PMID 9486123)

Effects on cell and tissue processes:
- the compound results in increased positive regulation of cellular response to hypoxia, in Arteries, Endothelial Cells, Cells, Cultured (PMID 9486123)
- Nitroprusside inhibits the reaction [the compound results in increased positive regulation of cellular response to hypoxia], in Arteries, Endothelial Cells, Cells, Cultured (PMID 9486123)

Compound: nickel chloride (MeSH C022838)
